ZNF544 (Homo sapiens): relations recorded in Comparative Toxicogenomics Database
Pathway Commons computed the links between genes from records about chemicals. Many just mean that two genes share a chemical or a treatment in the cited papers.

ZNF544 has its expression controlled by INS [PMID 28628672].
ZNF544 is affected by (S)-colchicine [PMID 24211769]; 3-isobutyl-1-methyl-7H-xanthine [PMID 28628672]; N(alpha)-methyl-L-tryptophan [PMID 31054353]; acrylamide [PMID 32763439]; adenine [PMID 24211769]; aldehyde [PMID 25014914]; aristolochic acid A [PMID 33212167]; bisphenol F [PMID 28628672]; butanal [PMID 26079696]; cisplatin [PMID 24211769]; dexamethasone [PMID 28628672]; doxorubicin [PMID 29803840]; ethyl methanesulfonate [PMID 24211769]; etoposide [PMID 24211769]; hydrogen peroxide [PMID 20044591]; hydroxyurea [PMID 24211769]; indometacin [PMID 28628672]; methyl methanesulfonate [PMID 24211769]; mitomycin C [PMID 24211769]; pentanal [PMID 26079696]; propanal [PMID 26079696]; silicon dioxide [PMID 25895662]; temozolomide [PMID 31758290]; valproic acid [PMID 23179753, 29154799]; zinc sulfate [PMID 16330358].